Atreleuton (USAN/INN)
KEGG drug D03010

## Properties
* Formula: C16H15FN2O2S
* Exact mass: 318.0838
* Mol weight: 318.37

## Efficacy
* Antiasthmatic, Arachidonate 5-lipoxygenase inhibitor

## Targets
* ALOX5

## Pathways of the targets
* Arachidonic acid metabolism (hsa00590)

## Classification
* Target-based classification of drugs > Enzymes > Oxidoreductases (EC1) > Dioxygenases > ALOX5

## Cross-references
* CAS: 154355-76-7
* PubChem: 17397166
* LigandBox: D03010
* J-GLOBAL: J710.520G
